ODAD4
Organism: Homo sapiens
Identifier: Q96NG3
Protein name: Outer dynein arm-docking complex subunit 4

Regulation collected from pathway and interaction resources:
1. CFAP53 (Cilia- and flagella-associated protein 53) activates ODAD4 [SIGNOR; PMID 33347437]
2. FOXP3 (Forkhead box protein P3) regulates transcription of ODAD4 [HTRIdb; PMID 20554955]

Intercellular roles and location: ecm, intracellular